# Bcl-2-like 1
Class: protein
Family: B-cell lymphoma 2 (Bcl-2) protein family
Genes: human BCL2L1; mouse Bcl2l1; rat Bcl2l1

Ligands:
1. Approved drug: lisaftoclax (antagonist; pKi 9.3; human; PMID 32093809)
2. Approved drug: venetoclax (antagonist; pKi 7.3; human; PMID 23291630)
3. A-1331852 (antagonist, selective; pEC50 8.2; human)
4. ABT-737 (antagonist, non-selective; pKi 9.3; human; PMID 17256834)
5. APG-1252-M1 (antagonist; pKi 9.9; human)
6. AZD4320 (antagonist; pIC50 9.0; human)
7. foselutoclax (antagonist; human; PMID 38321220)
8. navitoclax (antagonist, non-selective; pKi 9.0; human; PMID 18841882)
9. obatoclax (antagonist; pKi 5.3; human; PMID 29407973)